Reaction pattern (SMIRKS) and its reactant and product patterns
[#8-:8]-[#6:1](=[O:9])-[#6:2]=[#6:3]-[#6:4](=[O:10])-[#6:5]-[#6:6](-[$([C](-[O-])=O),$([C]-[C](-[O-])=O):11])=[O:12]
[#8-:8]-[#6:1](=[O:9])\[#6:2]=[#6:3]\[#6:4](-[#8-])=[O:10].[#6:5]-[#6:6](-[$([C](-[O-])=O),$([C]-[C](-[O-])=O):11])=[O:12]

Rule Maleylacetoacetate + Maleylpyruvate > Fumarate + Acetoacetate + Fumarate + Pyruvate: [#8-:8]-[#6:1](=[O:9])-[#6:2]=[#6:3]-[#6:4](=[O:10])-[#6:5]-[#6:6](-[$([C](-[O-])=O),$([C]-[C](-[O-])=O):11])=[O:12]>>[#8-:8]-[#6:1](=[O:9])\[#6:2]=[#6:3]\[#6:4](-[#8-])=[O:10].[#6:5]-[#6:6](-[$([C](-[O-])=O),$([C]-[C](-[O-])=O):11])=[O:12]